Protein: Arpp19 (cAMP-regulated phosphoprotein 19)
Species: Rattus norvegicus
Database: PhosphoSitePlus regulatory sites
Protein type: Cell cycle regulation; Phosphatase, regulatory subunit
UniProt: Q712U5

Modified sites with a known effect (1):
- S62 phosphorylation: KGQKYFDsGDYNMAK | domain Endosulfine | function: enzymatic activity, inhibited | note: inhibits PP2A activity | PMID 28167675
